Type: synthetic organic

Targets:
M4 receptor [CHRM4] (allosteric modulator, positive; human; PMID 38888621, 38477292, 37375167)
M4 receptor [CHRM4] (allosteric modulator, positive; pEC50 7.9; human; PMID 38888621)

Ligand: emraclidine